Ligand: H2-T26
Organism: Mus musculus

Receptors in cell-cell communication lists:
1. Cd8a (T-cell surface glycoprotein CD8 alpha chain): listed by CellChatDB v2; MHC-I signalling; cell-cell contact; KEGG: mmu04514
2. Cd8b1: listed by CellChatDB v2; MHC-I signalling; cell-cell contact; KEGG: mmu04514